A biochemical reaction

## Equation
Glucotropaeolin + H2O <=> Phenyl-N-(sulfonatooxy)methanimidothioate + D-Glucose

## Substrate-product pairs
- Glucotropaeolin / Phenyl-N-(sulfonatooxy)methanimidothioate (RC03622)

## Pathways
- Glucosinolate metabolism (map00966)
- Biosynthesis of secondary metabolites (map01110)

Name of this reaction: glucotropaeolin glucohydrolase
KEGG reaction R13779

## Orthologs
- myrosinase (K01237): Arabidopsis BGLU34, BGLU35, BGLU36, TGG2, TGG1, TGG3
